4-Amino-5-hydroxymethyl-2-methylpyrimidine diphosphate + 2-[(2R,5Z)-2-Carboxy-4-methylthiazol-5(2H)-ylidene]ethyl phosphate <=> Diphosphate + Thiamin monophosphate + CO2
KEGG reaction R11312

[Equation]
4-Amino-5-hydroxymethyl-2-methylpyrimidine diphosphate + 2-[(2R,5Z)-2-Carboxy-4-methylthiazol-5(2H)-ylidene]ethyl phosphate <=> Diphosphate + Thiamin monophosphate + CO2

[Compounds]
  CO2 (C00011, CO2)
  Diphosphate (C00013, H4P2O7)
  Thiamin monophosphate (C01081, C12H18N4O4PS)
  4-Amino-5-hydroxymethyl-2-methylpyrimidine diphosphate (C04752, C6H11N3O7P2)
  2-[(2R,5Z)-2-Carboxy-4-methylthiazol-5(2H)-ylidene]ethyl phosphate (C20246, C7H10NO6PS)

[Substrate-product pairs]
  Thiamin monophosphate / 4-Amino-5-hydroxymethyl-2-methylpyrimidine diphosphate (RC03397)
  Thiamin monophosphate / 2-[(2R,5Z)-2-Carboxy-4-methylthiazol-5(2H)-ylidene]ethyl phosphate (RC03412)

[Enzymes]
  thiamine phosphate synthase (EC 2.5.1.3)

[Cross-references]
  RHEA: 47847
